Olfr510 (MGI:MGI:3030344)
Organism: Mus musculus
Type: Gene Ontology causal activity model

Annotated activities:
- Or5p81 acts causally upstream of or within sensory perception of smell [PMID 14611657]
- Or5p81 acts causally upstream of or within G protein-coupled receptor signaling pathway [PMID 14611657]
- Or5p81 has olfactory receptor activity [PMID 14611657]
Other statements:
- Or5p81 (located in membrane) [PMID 14611657]